# Intestinal immune network for IgA production - Homo sapiens (human)
KEGG pathway hsa04672
Organism: Homo sapiens (human) (Eukaryotes > Animals > Mammals > Primates)
Class: Organismal Systems > Immune system

The intestine is the largest lymphoid tissue in the body. One striking feature of intestinal immunity is its ability to generate great amounts of noninflammatory immunoglobulin A (IgA) antibodies that serve as the first line of defense against microorganisms. The basic map of IgA production includes induction of mucosal B cells in the Peyer's patches, circulation through the bloodstream and homing to intestinal mucosa of IgA-commited plasma cells, and local antibody production for export across the intestinal membranes. Multiple cytokines, including TGF-{beta}, IL-10, IL-4, IL-5, and IL-6, are required to promote IgA class switching and terminal differentiation process of the B cells. Secreted IgA promotes immune exclusion by entrapping dietary antigens and microorganisms in the mucus and functions for neutralization of toxins and pathogenic microbes.

Interactions and regulation:
- CD80/CD86 activates CD28 by binding.
- TNFSF13 activates TNFRSF13B and TNFRSF17 by binding.
- TNFSF13B activates TNFRSF13B, TNFRSF17 and TNFRSF13C by binding.
- MADCAM1 binds ITGA4/ITGB7.
- CXCL12 binds CXCR4.
- CCL28 binds CCR10.
- CCL25 binds CCR9.
- CD40LG activates CD40 by binding.
- ICOSLG activates ICOS by binding.
- IL15 binds IL15RA.
- LTBR activates MAP3K14.

Genes:
- IGH (102723407): immunoglobulin heavy variable 4-38-2-like [K06856]
- 102723996: ICOS ligand [K06710]
- TNFSF13B (10673): TNF superfamily member 13b [K05476]
- CCR9 (10803): C-C motif chemokine receptor 9 [K04184]
- TNFRSF13C (115650): TNF receptor superfamily member 13C [K05151]
- ICOSLG (23308): inducible T cell costimulator ligand [K06710]
- TNFRSF13B (23495): TNF receptor superfamily member 13B [K05150]
- CCR10 (2826): C-C motif chemokine receptor 10 [K04185]
- ICOS (29851): inducible T cell costimulator [K06713]
- HLA-DMA (3108): major histocompatibility complex, class II, DM alpha [K06752]
- HLA-DMB (3109): major histocompatibility complex, class II, DM beta [K06752]
- HLA-DOA (3111): major histocompatibility complex, class II, DO alpha [K06752]
- HLA-DOB (3112): major histocompatibility complex, class II, DO beta [K06752]
- HLA-DPA1 (3113): major histocompatibility complex, class II, DP alpha 1 [K06752]
- HLA-DPB1 (3115): major histocompatibility complex, class II, DP beta 1 [K06752]
- HLA-DQA1 (3117): major histocompatibility complex, class II, DQ alpha 1 [K06752]
- HLA-DQA2 (3118): major histocompatibility complex, class II, DQ alpha 2 [K06752]
- HLA-DQB1 (3119): major histocompatibility complex, class II, DQ beta 1 [K06752]
- HLA-DQB2 (3120): major histocompatibility complex, class II, DQ beta 2 [K06752]
- HLA-DRA (3122): major histocompatibility complex, class II, DR alpha [K06752]
- HLA-DRB1 (3123): major histocompatibility complex, class II, DR beta 1 [K06752]
- HLA-DRB3 (3125): major histocompatibility complex, class II, DR beta 3 [K06752]
- HLA-DRB4 (3126): major histocompatibility complex, class II, DR beta 4 [K06752]
- HLA-DRB5 (3127): major histocompatibility complex, class II, DR beta 5 [K06752]
- IL2 (3558): interleukin 2 [K05429]
- IL4 (3565): interleukin 4 [K05430]
- IL5 (3567): interleukin 5 [K05428]
- IL6 (3569): interleukin 6 [K05405]
- IL10 (3586): interleukin 10 [K05443]
- IL15 (3600): interleukin 15 [K05433]
- IL15RA (3601): interleukin 15 receptor subunit alpha [K05074]
- ITGA4 (3676): integrin subunit alpha 4 [K06483]
- ITGB7 (3695): integrin subunit beta 7 [K06590]
- LTBR (4055): lymphotoxin beta receptor [K03159]
- PIGR (5284): polymeric immunoglobulin receptor [K13073]
- CCL28 (56477): C-C motif chemokine ligand 28 [K05513]
- AICDA (57379): activation induced cytidine deaminase [K10989; EC 3.5.4.38]
- TNFRSF17 (608): TNF receptor superfamily member 17 [K05153]
- CCL25 (6370): C-C motif chemokine ligand 25 [K13072]
- CXCL12 (6387): C-X-C motif chemokine ligand 12 [K10031]
- TGFB1 (7040): transforming growth factor beta 1 [K13375]
- CXCR4 (7852): C-X-C motif chemokine receptor 4 [K04189]
- MADCAM1 (8174): mucosal vascular addressin cell adhesion molecule 1 [K06779]
- TNFSF13 (8741): TNF superfamily member 13 [K05475]
- MAP3K14 (9020): mitogen-activated protein kinase kinase kinase 14 [K04466; EC 2.7.11.25]
- CD28 (940): CD28 molecule [K06470]
- CD80 (941): CD80 molecule [K05412]
- CD86 (942): CD86 molecule [K05413]
- CD40 (958): CD40 molecule [K03160]
- CD40LG (959): CD40 ligand [K03161]

Compounds on the reference map, across all species:
Retinoate; 9-cis-Retinoic acid

Drugs:
- Abatacept (USAN/INN); Belatacept (USAN/INN); Carotegrast methyl (JAN); Etrolizumab (USAN/INN); Valategrast hydrochloride (USAN); Vercirnon (USAN/INN); Vercirnon sodium (USAN); Reltecimod (USAN/INN); Reltecimod sodium (USAN); Idecabtagene vicleucel (USAN); Belantamab (USAN/INN); Belantamab mafodotin (USAN); Nogapendekin alfa (USAN/INN); Rozibafusp alfa (USAN/INN); Pavurutamab (USAN); Feladilimab (USAN/INN); Pacanalotamab (USAN); Ianalumab (USAN/INN); Izuralimab (USAN); Linvoseltamab (USAN); Acazicolcept (USAN/INN); Ordesekimab (USAN); Ciltacabtagene autoleucel (USAN/INN); Sibeprenlimab (USAN/INN); Nezastomig (USAN); Frexalimab (USAN/INN); Nanrilkefusp alfa (USAN/INN); Zigakibart (USAN/INN); Povetacicept (USAN/INN); Nogapendekin alfa inbakicept; Ingitamig (USAN); Etentamig (USAN/INN); Abiprubart (USAN/INN); Cizutamig (USAN/INN); Ciltistotug (USAN/INN)

Related pathways:
- Antigen processing and presentation; T cell receptor signaling pathway; B cell receptor signaling pathway; Leukocyte transendothelial migration

References:
- Fagarasan S and Honjo T. Intestinal IgA synthesis: regulation of front-line body defences. Nat Rev Immunol 3:63-72 (2003) doi:10.1038/nri982
- Macpherson AJ et al. The immune geography of IgA induction and function. Mucosal Immunol 1:11-22 (2008) doi:10.1038/mi.2007.6
- Kunisawa J and Kiyono H. A marvel of mucosal T cells and secretory antibodies for the creation of first lines of defense. Cell Mol Life Sci 62:1308-21 (2005) doi:10.1007/s00018-005-5035-1
- Cerutti A and Rescigno M. The biology of intestinal immunoglobulin A responses. Immunity 28:740-50 (2008) doi:10.1016/j.immuni.2008.05.001
- Tsuji M et al. Dynamic interactions between bacteria and immune cells leading to intestinal IgA synthesis. Semin Immunol 20:59-66 (2008) doi:10.1016/j.smim.2007.12.003
- Corthesy B. Roundtrip ticket for secretory IgA: role in mucosal homeostasis? J Immunol 178:27-32 (2007) doi:10.4049/jimmunol.178.1.27
- Suzuki K and Fagarasan S. How host-bacterial interactions lead to IgA synthesis in the gut. Trends Immunol 29:523-31 (2008) doi:10.1016/j.it.2008.08.001
- Mora JR and von Andrian UH. Differentiation and homing of IgA-secreting cells. Mucosal Immunol 1:96-109 (2008) doi:10.1038/mi.2007.14
- Suzuki K et al. Intestinal IgA synthesis: a primitive form of adaptive immunity that regulates microbial communities in the gut. Semin Immunol 19:127-35 (2007) doi:10.1016/j.smim.2006.10.001
- Cerutti A. The regulation of IgA class switching. Nat Rev Immunol 8:421-34 (2008) doi:10.1038/nri2322
